N-(oxo-5,6-dihydrophenanthridin-2-yl)-N,N-dimethylacetamide hydrochloride (part 1 of 4)
Homo sapiens, Comparative Toxicogenomics Database, MeSH C434926

N-(oxo-5,6-dihydrophenanthridin-2-yl)-N,N-dimethylacetamide hydrochloride results in decreased expression of protein:
- CCND1, CDC25C, CDKN1B, CHEK1 (PMID 21840268)
- BCL2, BCL2L1, BIRC5 (PMID 24897387)
- BRCA2, FANCD2, RAD51 (PMID 25351371)
- CTNNB1, MYC (PMID 31303961)
- CCNB1 (PMID 23376119)
- CCNE1 (PMID 26497583)
- KIFC1 (PMID 26177331)
- VIM (PMID 27668317)

N-(oxo-5,6-dihydrophenanthridin-2-yl)-N,N-dimethylacetamide hydrochloride binds to protein:
- MMP2, PARP1, PARP14, PARP15, PARP16, PARP2, PARP3, PARP4, TNKS2 (PMID 23025350)
- TNKS (PMID 22297980)

N-(oxo-5,6-dihydrophenanthridin-2-yl)-N,N-dimethylacetamide hydrochloride results in increased expression of mRNA:
- BAX, GADD45A, MDM2 (PMID 26497583)
- ADIPOQ (PMID 18815186)
- CDH1 (PMID 27668317)
- CDKN1A (PMID 21840268)
- SLC5A5 (PMID 22982218)
- TTR (PMID 24897387)
- TXNIP (PMID 25812606)

N-(oxo-5,6-dihydrophenanthridin-2-yl)-N,N-dimethylacetamide hydrochloride results in decreased expression of mRNA:
- DGAT1, DGAT2 (PMID 29317476)
- BIRC5 (PMID 24897387)
- KIFC1 (PMID 26177331)
- VIM (PMID 27668317)

N-(oxo-5,6-dihydrophenanthridin-2-yl)-N,N-dimethylacetamide hydrochloride results in increased expression of protein:
- CDKN1A, TP53 (PMID 21840268)
- CDH1 (PMID 27668317)
- RELA (PMID 26497583)
- TOP2A (PMID 22293659)

N-(oxo-5,6-dihydrophenanthridin-2-yl)-N,N-dimethylacetamide hydrochloride results in increased expression of protein modified form:
- CASP3, H2AX (PMID 20798217)
- CHEK1, TP53 (PMID 21840268)

N-(oxo-5,6-dihydrophenanthridin-2-yl)-N,N-dimethylacetamide hydrochloride results in decreased activity of protein:
- MMP2 (PMID 31303961)
- PARP1 (PMID 15075382)
- PARP2 (PMID 28001384)
- TRPM2 (PMID 30229906)

N-(oxo-5,6-dihydrophenanthridin-2-yl)-N,N-dimethylacetamide hydrochloride results in increased phosphorylation of protein:
- AKT1, GSK3B (PMID 19426673)
- H2AX (PMID 26497583)

N-(oxo-5,6-dihydrophenanthridin-2-yl)-N,N-dimethylacetamide hydrochloride results in increased cleavage of protein:
- CASP3, CASP9, PARP1 (PMID 24897387)

N-(oxo-5,6-dihydrophenanthridin-2-yl)-N,N-dimethylacetamide hydrochloride results in increased metabolism of protein:
- KIFC1, NUMA1 (PMID 28209915)

N-(oxo-5,6-dihydrophenanthridin-2-yl)-N,N-dimethylacetamide hydrochloride affects the expression of mRNA:
- BCL2 (PMID 24897387)

N-(oxo-5,6-dihydrophenanthridin-2-yl)-N,N-dimethylacetamide hydrochloride results in decreased expression of protein modified form:
- TP53 (PMID 30139380)

Interactions in context:
- [ABB protein co-treated with N-(oxo-5,6-dihydrophenanthridin-2-yl)-N,N-dimethylacetamide hydrochloride] results in increased expression of ADAM10 mRNA (PMID 28698968)
- [ABB protein co-treated with N-(oxo-5,6-dihydrophenanthridin-2-yl)-N,N-dimethylacetamide hydrochloride] results in increased expression of BACE1 mRNA (PMID 28698968)
- [ABB protein co-treated with N-(oxo-5,6-dihydrophenanthridin-2-yl)-N,N-dimethylacetamide hydrochloride] results in increased expression of PARP3 mRNA (PMID 28698968)
- [ABB protein co-treated with N-(oxo-5,6-dihydrophenanthridin-2-yl)-N,N-dimethylacetamide hydrochloride] results in increased expression of SIRT2 mRNA (PMID 28698968)
- [ABB protein co-treated with N-(oxo-5,6-dihydrophenanthridin-2-yl)-N,N-dimethylacetamide hydrochloride] results in increased expression of SIRT6 mRNA (PMID 28698968)
- N-(oxo-5,6-dihydrophenanthridin-2-yl)-N,N-dimethylacetamide hydrochloride inhibits the reaction [ABB protein results in decreased expression of SIRT1 mRNA] (PMID 28698968)
- N-(oxo-5,6-dihydrophenanthridin-2-yl)-N,N-dimethylacetamide hydrochloride inhibits the reaction [ABB protein results in increased expression of SIRT4 mRNA] (PMID 28698968)
- N-(oxo-5,6-dihydrophenanthridin-2-yl)-N,N-dimethylacetamide hydrochloride inhibits the reaction [ABB protein results in increased expression of SIRT5 mRNA] (PMID 28698968)
- Estradiol promotes the reaction [N-(oxo-5,6-dihydrophenanthridin-2-yl)-N,N-dimethylacetamide hydrochloride inhibits the reaction [Hydrogen Peroxide affects the localization of AIFM1 protein]] (PMID 25280774)
- N-(oxo-5,6-dihydrophenanthridin-2-yl)-N,N-dimethylacetamide hydrochloride inhibits the reaction [Hydrogen Peroxide affects the localization of AIFM1 protein] (PMID 25280774)
- N-(oxo-5,6-dihydrophenanthridin-2-yl)-N,N-dimethylacetamide hydrochloride promotes the reaction [Estradiol inhibits the reaction [Hydrogen Peroxide affects the localization of AIFM1 protein]] (PMID 25280774)
- 6-chloro-2,3,4,9-tetrahydro-1H-carbazole-1-carboxamide inhibits the reaction [N-(oxo-5,6-dihydrophenanthridin-2-yl)-N,N-dimethylacetamide hydrochloride inhibits the reaction [Oleic Acid results in decreased phosphorylation of AKT1 protein]] (PMID 25536389)
- AKT1 protein modified form affects the reaction [ATM protein affects the reaction [N-(oxo-5,6-dihydrophenanthridin-2-yl)-N,N-dimethylacetamide hydrochloride promotes the reaction [Hydrogen Peroxide results in increased phosphorylation of GSK3B protein]]] (PMID 30296409)
- ATM protein affects the reaction [N-(oxo-5,6-dihydrophenanthridin-2-yl)-N,N-dimethylacetamide hydrochloride promotes the reaction [Hydrogen Peroxide results in increased phosphorylation of AKT1 protein]] (PMID 30296409)
- [Hydrogen Peroxide co-treated with N-(oxo-5,6-dihydrophenanthridin-2-yl)-N,N-dimethylacetamide hydrochloride] promotes the reaction [ATM protein modified form binds to AKT1 protein binds to MTOR protein binds to IKBKG protein] (PMID 30296409)
- IKBKG protein affects the reaction [N-(oxo-5,6-dihydrophenanthridin-2-yl)-N,N-dimethylacetamide hydrochloride promotes the reaction [Hydrogen Peroxide results in increased phosphorylation of AKT1 protein]] (PMID 30296409)
- MTOR protein affects the reaction [N-(oxo-5,6-dihydrophenanthridin-2-yl)-N,N-dimethylacetamide hydrochloride promotes the reaction [Hydrogen Peroxide results in increased phosphorylation of AKT1 protein]] (PMID 30296409)
- [N-(oxo-5,6-dihydrophenanthridin-2-yl)-N,N-dimethylacetamide hydrochloride co-treated with NAD] inhibits the reaction [Oleic Acid results in decreased phosphorylation of AKT1 protein] (PMID 25536389)
- N-(oxo-5,6-dihydrophenanthridin-2-yl)-N,N-dimethylacetamide hydrochloride inhibits the reaction [Glucose inhibits the reaction [INS protein results in increased phosphorylation of AKT1 protein]] (PMID 21031461)
- N-(oxo-5,6-dihydrophenanthridin-2-yl)-N,N-dimethylacetamide hydrochloride inhibits the reaction [Oleic Acid results in decreased phosphorylation of AKT1 protein] (PMID 25536389)
- N-(oxo-5,6-dihydrophenanthridin-2-yl)-N,N-dimethylacetamide hydrochloride promotes the reaction [Hydrogen Peroxide results in increased phosphorylation of AKT1 protein] (PMID 30296409)
- N-(oxo-5,6-dihydrophenanthridin-2-yl)-N,N-dimethylacetamide hydrochloride promotes the reaction [Nitroprusside results in increased phosphorylation of AKT1 protein] (PMID 30296409)
- ATM protein affects the reaction [N-(oxo-5,6-dihydrophenanthridin-2-yl)-N,N-dimethylacetamide hydrochloride promotes the reaction [Hydrogen Peroxide results in increased phosphorylation of GSK3B protein]] (PMID 30296409)
- Hydrogen Peroxide promotes the reaction [N-(oxo-5,6-dihydrophenanthridin-2-yl)-N,N-dimethylacetamide hydrochloride promotes the reaction [ATM protein binds to IKBKG protein]] (PMID 30296409)
- N-(oxo-5,6-dihydrophenanthridin-2-yl)-N,N-dimethylacetamide hydrochloride affects the reaction [Hydrogen Peroxide results in increased phosphorylation of and affects the localization of ATM protein] (PMID 30296409)
- [N-(oxo-5,6-dihydrophenanthridin-2-yl)-N,N-dimethylacetamide hydrochloride co-treated with Hydrogen Peroxide] results in increased phosphorylation of ATM protein (PMID 30296409)
- N-(oxo-5,6-dihydrophenanthridin-2-yl)-N,N-dimethylacetamide hydrochloride inhibits the reaction [Hydrogen Peroxide promotes the reaction [PARP1 protein binds to ATM protein]] (PMID 30296409)
- N-(oxo-5,6-dihydrophenanthridin-2-yl)-N,N-dimethylacetamide hydrochloride inhibits the reaction [Hydrogen Peroxide results in increased ADP-ribosylation of ATM protein] (PMID 30296409)
- N-(oxo-5,6-dihydrophenanthridin-2-yl)-N,N-dimethylacetamide hydrochloride promotes the reaction [ATM protein binds to IKBKG protein] (PMID 30296409)
- N-(oxo-5,6-dihydrophenanthridin-2-yl)-N,N-dimethylacetamide hydrochloride inhibits the reaction [Hydrogen Peroxide affects the localization of AURKB protein] (PMID 28343997)
- N-(oxo-5,6-dihydrophenanthridin-2-yl)-N,N-dimethylacetamide hydrochloride inhibits the reaction [Methylnitronitrosoguanidine results in decreased phosphorylation of BAD protein] (PMID 17828454)
- N-(oxo-5,6-dihydrophenanthridin-2-yl)-N,N-dimethylacetamide hydrochloride inhibits the reaction [N-acetylsphingosine results in decreased phosphorylation of BAD protein] (PMID 24420784)
- [N-(oxo-5,6-dihydrophenanthridin-2-yl)-N,N-dimethylacetamide hydrochloride results in increased susceptibility to Hydrogen Peroxide] which results in increased phosphorylation of BAD protein (PMID 18239155)
- [N-(oxo-5,6-dihydrophenanthridin-2-yl)-N,N-dimethylacetamide hydrochloride results in increased susceptibility to Peroxynitrous Acid] which results in increased phosphorylation of BAD protein (PMID 18239155)
- BAX protein affects the reaction [[N-(oxo-5,6-dihydrophenanthridin-2-yl)-N,N-dimethylacetamide hydrochloride co-treated with TNFSF10 protein] results in increased cleavage of CASP9 protein] (PMID 25531448)
- [N-(oxo-5,6-dihydrophenanthridin-2-yl)-N,N-dimethylacetamide hydrochloride co-treated with Topotecan] promotes the reaction [TP53 protein binds to BAX promoter] (PMID 25667043)
- [N-(oxo-5,6-dihydrophenanthridin-2-yl)-N,N-dimethylacetamide hydrochloride co-treated with Topotecan] results in increased expression of BAX protein (PMID 25667043)
- TP53 protein promotes the reaction [[N-(oxo-5,6-dihydrophenanthridin-2-yl)-N,N-dimethylacetamide hydrochloride co-treated with Topotecan] results in increased expression of BAX protein] (PMID 25667043)
- [TP63 protein alternative form co-treated with TP53 protein] promotes the reaction [[N-(oxo-5,6-dihydrophenanthridin-2-yl)-N,N-dimethylacetamide hydrochloride co-treated with Topotecan] results in increased expression of BAX protein] (PMID 25667043)
- TP63 protein alternative form promotes the reaction [[N-(oxo-5,6-dihydrophenanthridin-2-yl)-N,N-dimethylacetamide hydrochloride co-treated with Topotecan] results in increased expression of BAX protein] (PMID 25667043)
- N-(oxo-5,6-dihydrophenanthridin-2-yl)-N,N-dimethylacetamide hydrochloride inhibits the reaction [N-acetylsphingosine results in decreased expression of BCL2 mRNA] (PMID 24420784)
- N-(oxo-5,6-dihydrophenanthridin-2-yl)-N,N-dimethylacetamide hydrochloride inhibits the reaction [N-acetylsphingosine results in decreased expression of BCL2 protein] (PMID 24420784)
- benzyloxycarbonylvalyl-alanyl-aspartyl fluoromethyl ketone inhibits the reaction [N-(oxo-5,6-dihydrophenanthridin-2-yl)-N,N-dimethylacetamide hydrochloride results in increased cleavage of CASP3 protein] (PMID 24897387)
- [N-(oxo-5,6-dihydrophenanthridin-2-yl)-N,N-dimethylacetamide hydrochloride co-treated with TNFSF10 protein] results in increased cleavage of CASP3 protein (PMID 25531448)
- N-(oxo-5,6-dihydrophenanthridin-2-yl)-N,N-dimethylacetamide hydrochloride inhibits the reaction [2,3,5-(triglutathion-S-yl)hydroquinone results in increased cleavage of CASP3 protein] (PMID 22523229)
- N-(oxo-5,6-dihydrophenanthridin-2-yl)-N,N-dimethylacetamide hydrochloride inhibits the reaction [Paclitaxel results in increased activity of CASP3 protein] (PMID 19426673)
- N-(oxo-5,6-dihydrophenanthridin-2-yl)-N,N-dimethylacetamide hydrochloride inhibits the reaction [PARP1 protein mutant form inhibits the reaction [TNFRSF10B protein affects the cleavage of CASP3 protein]] (PMID 30614530)
- N-(oxo-5,6-dihydrophenanthridin-2-yl)-N,N-dimethylacetamide hydrochloride inhibits the reaction [2,3,5-(triglutathion-S-yl)hydroquinone results in increased cleavage of CASP7 protein] (PMID 22523229)
- N-(oxo-5,6-dihydrophenanthridin-2-yl)-N,N-dimethylacetamide hydrochloride inhibits the reaction [PARP1 protein mutant form inhibits the reaction [TNFRSF10B protein affects the cleavage of CASP8 protein]] (PMID 30614530)
- N-(oxo-5,6-dihydrophenanthridin-2-yl)-N,N-dimethylacetamide hydrochloride promotes the reaction [2,3,5-(triglutathion-S-yl)hydroquinone results in increased cleavage of CASP8 protein] (PMID 22523229)
- N-(oxo-5,6-dihydrophenanthridin-2-yl)-N,N-dimethylacetamide hydrochloride promotes the reaction [Curcumin results in increased cleavage of CASP8 protein] (PMID 22523229)
- [N-(oxo-5,6-dihydrophenanthridin-2-yl)-N,N-dimethylacetamide hydrochloride co-treated with TNFSF10 protein] results in increased cleavage of CASP9 protein (PMID 25531448)
- N-(oxo-5,6-dihydrophenanthridin-2-yl)-N,N-dimethylacetamide hydrochloride inhibits the reaction [2,3,5-(triglutathion-S-yl)hydroquinone results in increased cleavage of CASP9 protein] (PMID 22523229)
- N-(oxo-5,6-dihydrophenanthridin-2-yl)-N,N-dimethylacetamide hydrochloride inhibits the reaction [Cisplatin results in decreased expression of and results in increased acetylation of and results in decreased activity of CAT protein] (PMID 27722009)
- SIRT3 protein promotes the reaction [N-(oxo-5,6-dihydrophenanthridin-2-yl)-N,N-dimethylacetamide hydrochloride inhibits the reaction [Cisplatin results in decreased expression of and results in increased acetylation of and results in decreased activity of CAT protein]] (PMID 27722009)
- N-(oxo-5,6-dihydrophenanthridin-2-yl)-N,N-dimethylacetamide hydrochloride inhibits the reaction [[TNF protein co-treated with IL1B protein] results in decreased expression of CCR4 mRNA] (PMID 15976037)
- N-(oxo-5,6-dihydrophenanthridin-2-yl)-N,N-dimethylacetamide hydrochloride inhibits the reaction [[TNF protein co-treated with IL1B protein] results in decreased expression of CCR5 mRNA] (PMID 15976037)
- N-(oxo-5,6-dihydrophenanthridin-2-yl)-N,N-dimethylacetamide hydrochloride inhibits the reaction [PLAT protein promotes the reaction [[Oxygen deficiency co-treated with Blood Glucose deficiency] results in increased degradation of CDH5 protein]] (PMID 23876515)
- N-(oxo-5,6-dihydrophenanthridin-2-yl)-N,N-dimethylacetamide hydrochloride inhibits the reaction [PLAT protein results in decreased expression of CDH5 protein] (PMID 29651748)
- [N-(oxo-5,6-dihydrophenanthridin-2-yl)-N,N-dimethylacetamide hydrochloride co-treated with Topotecan] results in increased expression of CDKN1A protein (PMID 23376119, 25667043)
- N-(oxo-5,6-dihydrophenanthridin-2-yl)-N,N-dimethylacetamide hydrochloride inhibits the reaction [Hydrogen Peroxide results in increased expression of CDKN1A protein] (PMID 30139380)
- N-(oxo-5,6-dihydrophenanthridin-2-yl)-N,N-dimethylacetamide hydrochloride inhibits the reaction [Topotecan promotes the reaction [TP53 protein binds to CDKN1A promoter]] (PMID 25667043)
- N-(oxo-5,6-dihydrophenanthridin-2-yl)-N,N-dimethylacetamide hydrochloride inhibits the reaction [Topotecan results in increased expression of CDKN1A mRNA] (PMID 25667043)
- [PARP1 protein results in decreased susceptibility to Caffeine] promotes the reaction [N-(oxo-5,6-dihydrophenanthridin-2-yl)-N,N-dimethylacetamide hydrochloride results in increased expression of CDKN1A mRNA] (PMID 21840268)
- SIRT1 protein promotes the reaction [N-(oxo-5,6-dihydrophenanthridin-2-yl)-N,N-dimethylacetamide hydrochloride inhibits the reaction [Hydrogen Peroxide results in increased expression of CDKN1A protein]] (PMID 30139380)
- N-(oxo-5,6-dihydrophenanthridin-2-yl)-N,N-dimethylacetamide hydrochloride inhibits the reaction [PLAT protein results in decreased expression of CLDN5 protein] (PMID 29651748)
- N-(oxo-5,6-dihydrophenanthridin-2-yl)-N,N-dimethylacetamide hydrochloride promotes the reaction [[TNF protein co-treated with IL1B protein] results in increased expression of CX3CL1 mRNA] (PMID 15976037)
- N-(oxo-5,6-dihydrophenanthridin-2-yl)-N,N-dimethylacetamide hydrochloride inhibits the reaction [Lipopolysaccharides results in increased secretion of CXCL8 protein] (PMID 17884996)
- N-(oxo-5,6-dihydrophenanthridin-2-yl)-N,N-dimethylacetamide hydrochloride inhibits the reaction [Glucose results in decreased expression of CYTB mRNA] (PMID 28478229)
- ERCC6 gene mutant form affects the susceptibility to N-(oxo-5,6-dihydrophenanthridin-2-yl)-N,N-dimethylacetamide hydrochloride (PMID 25440059)
- ERCC6 gene mutant form promotes the reaction [N-(oxo-5,6-dihydrophenanthridin-2-yl)-N,N-dimethylacetamide hydrochloride results in decreased abundance of Niacinamide] (PMID 25440059)
- ERCC6 gene mutant form promotes the reaction [N-(oxo-5,6-dihydrophenanthridin-2-yl)-N,N-dimethylacetamide hydrochloride results in increased abundance of NAD] (PMID 25440059)
- N-(oxo-5,6-dihydrophenanthridin-2-yl)-N,N-dimethylacetamide hydrochloride inhibits the reaction [ERCC6 gene mutant form results in decreased abundance of Acetyl Coenzyme A] (PMID 25440059)
- N-(oxo-5,6-dihydrophenanthridin-2-yl)-N,N-dimethylacetamide hydrochloride inhibits the reaction [ERCC6 gene mutant form results in increased abundance of Superoxides] (PMID 25440059)
- [N-(oxo-5,6-dihydrophenanthridin-2-yl)-N,N-dimethylacetamide hydrochloride affects the susceptibility to Cisplatin] which results in increased activity of FOXO3 protein (PMID 27722009)
- SIRT3 protein promotes the reaction [[N-(oxo-5,6-dihydrophenanthridin-2-yl)-N,N-dimethylacetamide hydrochloride affects the susceptibility to Cisplatin] which results in increased activity of FOXO3 protein] (PMID 27722009)
- N-(oxo-5,6-dihydrophenanthridin-2-yl)-N,N-dimethylacetamide hydrochloride inhibits the reaction [Cisplatin results in increased acetylation of GPX1 protein] (PMID 27722009)
- SIRT3 protein promotes the reaction [N-(oxo-5,6-dihydrophenanthridin-2-yl)-N,N-dimethylacetamide hydrochloride inhibits the reaction [Cisplatin results in increased acetylation of GPX1 protein]] (PMID 27722009)
- 6-chloro-2,3,4,9-tetrahydro-1H-carbazole-1-carboxamide inhibits the reaction [N-(oxo-5,6-dihydrophenanthridin-2-yl)-N,N-dimethylacetamide hydrochloride inhibits the reaction [Oleic Acid results in decreased phosphorylation of GSK3B protein]] (PMID 25536389)
- [N-(oxo-5,6-dihydrophenanthridin-2-yl)-N,N-dimethylacetamide hydrochloride co-treated with NAD] inhibits the reaction [Oleic Acid results in decreased phosphorylation of GSK3B protein] (PMID 25536389)
- N-(oxo-5,6-dihydrophenanthridin-2-yl)-N,N-dimethylacetamide hydrochloride inhibits the reaction [Glucose inhibits the reaction [INS protein results in increased phosphorylation of GSK3B protein]] (PMID 21031461)
- N-(oxo-5,6-dihydrophenanthridin-2-yl)-N,N-dimethylacetamide hydrochloride inhibits the reaction [Oleic Acid results in decreased phosphorylation of GSK3B protein] (PMID 25536389)
- N-(oxo-5,6-dihydrophenanthridin-2-yl)-N,N-dimethylacetamide hydrochloride promotes the reaction [Hydrogen Peroxide results in increased phosphorylation of GSK3B protein] (PMID 30296409)
- [N-(oxo-5,6-dihydrophenanthridin-2-yl)-N,N-dimethylacetamide hydrochloride inhibits the reaction [Melphalan results in decreased susceptibility to Melphalan]] which results in increased expression of H2AX protein modified form (PMID 25351371)
- N-(oxo-5,6-dihydrophenanthridin-2-yl)-N,N-dimethylacetamide hydrochloride inhibits the reaction [Cisplatin results in increased secretion of HMGB1 protein] (PMID 25806124)
- N-(oxo-5,6-dihydrophenanthridin-2-yl)-N,N-dimethylacetamide hydrochloride inhibits the reaction [N-acetylsphingosine results in increased expression of HRK mRNA] (PMID 24420784)
- N-(oxo-5,6-dihydrophenanthridin-2-yl)-N,N-dimethylacetamide hydrochloride inhibits the reaction [Glucose results in increased expression of ICAM1 mRNA] (PMID 15304054)
- N-(oxo-5,6-dihydrophenanthridin-2-yl)-N,N-dimethylacetamide hydrochloride inhibits the reaction [Glucose results in increased secretion of ICAM1 protein] (PMID 15304054)
- N-(oxo-5,6-dihydrophenanthridin-2-yl)-N,N-dimethylacetamide hydrochloride inhibits the reaction [[Lipopolysaccharides co-treated with IFNG protein] results in increased expression of PARP1 protein] (PMID 23011206)
- N-(oxo-5,6-dihydrophenanthridin-2-yl)-N,N-dimethylacetamide hydrochloride inhibits the reaction [Hydrogen Peroxide affects the localization of IKBKG protein] (PMID 30296409)
- N-(oxo-5,6-dihydrophenanthridin-2-yl)-N,N-dimethylacetamide hydrochloride inhibits the reaction [Staurosporine results in increased expression of IL33 protein] (PMID 25747661)
- N-(oxo-5,6-dihydrophenanthridin-2-yl)-N,N-dimethylacetamide hydrochloride inhibits the reaction [Glucose results in increased expression of IL6 mRNA] (PMID 15304054)
- N-(oxo-5,6-dihydrophenanthridin-2-yl)-N,N-dimethylacetamide hydrochloride inhibits the reaction [Glucose results in increased secretion of IL6 protein] (PMID 15304054)
- N-(oxo-5,6-dihydrophenanthridin-2-yl)-N,N-dimethylacetamide hydrochloride inhibits the reaction [Glucose inhibits the reaction [INS protein results in increased phosphorylation of INSR protein]] (PMID 21031461)
- 6-chloro-2,3,4,9-tetrahydro-1H-carbazole-1-carboxamide inhibits the reaction [N-(oxo-5,6-dihydrophenanthridin-2-yl)-N,N-dimethylacetamide hydrochloride inhibits the reaction [Oleic Acid results in decreased phosphorylation of INSR protein]] (PMID 25536389)
- [N-(oxo-5,6-dihydrophenanthridin-2-yl)-N,N-dimethylacetamide hydrochloride co-treated with NAD] inhibits the reaction [Oleic Acid results in decreased phosphorylation of INSR protein] (PMID 25536389)
- N-(oxo-5,6-dihydrophenanthridin-2-yl)-N,N-dimethylacetamide hydrochloride inhibits the reaction [Oleic Acid results in decreased phosphorylation of INSR protein] (PMID 25536389)
- N-(oxo-5,6-dihydrophenanthridin-2-yl)-N,N-dimethylacetamide hydrochloride inhibits the reaction [Glucose promotes the reaction [JUN protein binds to MMP9 promoter]] (PMID 28478229)
- N-(oxo-5,6-dihydrophenanthridin-2-yl)-N,N-dimethylacetamide hydrochloride inhibits the reaction [NUMA1 protein binds to KIF18A protein] (PMID 28209915)
- N-(oxo-5,6-dihydrophenanthridin-2-yl)-N,N-dimethylacetamide hydrochloride results in increased metabolism of and affects the localization of KIF18A protein (PMID 28209915)
- N-(oxo-5,6-dihydrophenanthridin-2-yl)-N,N-dimethylacetamide hydrochloride inhibits the reaction [NUMA1 protein binds to KIFC1 protein] (PMID 28209915)
- N-(oxo-5,6-dihydrophenanthridin-2-yl)-N,N-dimethylacetamide hydrochloride inhibits the reaction [TNKS protein binds to KIFC1 protein] (PMID 28209915)
- N-(oxo-5,6-dihydrophenanthridin-2-yl)-N,N-dimethylacetamide hydrochloride inhibits the reaction [Methylnitronitrosoguanidine results in decreased phosphorylation of MAPK1 protein] (PMID 17828454)
- N-(oxo-5,6-dihydrophenanthridin-2-yl)-N,N-dimethylacetamide hydrochloride inhibits the reaction [VEGFA protein results in increased phosphorylation of MAPK1 protein] (PMID 18575783)
- U 0126 inhibits the reaction [N-(oxo-5,6-dihydrophenanthridin-2-yl)-N,N-dimethylacetamide hydrochloride inhibits the reaction [Methylnitronitrosoguanidine results in decreased phosphorylation of MAPK1 protein]] (PMID 17828454)
- N-(oxo-5,6-dihydrophenanthridin-2-yl)-N,N-dimethylacetamide hydrochloride inhibits the reaction [Methylnitronitrosoguanidine results in decreased phosphorylation of MAPK3 protein] (PMID 17828454)
- N-(oxo-5,6-dihydrophenanthridin-2-yl)-N,N-dimethylacetamide hydrochloride inhibits the reaction [VEGFA protein results in increased phosphorylation of MAPK3 protein] (PMID 18575783)
- U 0126 inhibits the reaction [N-(oxo-5,6-dihydrophenanthridin-2-yl)-N,N-dimethylacetamide hydrochloride inhibits the reaction [Methylnitronitrosoguanidine results in decreased phosphorylation of MAPK3 protein]] (PMID 17828454)
- N-(oxo-5,6-dihydrophenanthridin-2-yl)-N,N-dimethylacetamide hydrochloride inhibits the reaction [Chromones analog results in increased expression of MAPK9 protein modified form] (PMID 22583868)
- [N-(oxo-5,6-dihydrophenanthridin-2-yl)-N,N-dimethylacetamide hydrochloride co-treated with Topotecan] results in decreased expression of MDM2 protein (PMID 23376119)
- N-(oxo-5,6-dihydrophenanthridin-2-yl)-N,N-dimethylacetamide hydrochloride promotes the reaction [Cisplatin results in decreased activity of MMP2 protein] (PMID 31303961)
- N-(oxo-5,6-dihydrophenanthridin-2-yl)-N,N-dimethylacetamide hydrochloride inhibits the reaction [Glucose promotes the reaction [RELA protein binds to MMP9 promoter]] (PMID 28478229)
- N-(oxo-5,6-dihydrophenanthridin-2-yl)-N,N-dimethylacetamide hydrochloride inhibits the reaction [Glucose results in increased expression of MMP9 mRNA] (PMID 28478229)
- MPG protein promotes the reaction [N-(oxo-5,6-dihydrophenanthridin-2-yl)-N,N-dimethylacetamide hydrochloride results in increased susceptibility to Temozolomide] (PMID 21377995)
- N-(oxo-5,6-dihydrophenanthridin-2-yl)-N,N-dimethylacetamide hydrochloride inhibits the reaction [TNKS protein binds to NUMA1 protein modified form] (PMID 28209915)
- N-(oxo-5,6-dihydrophenanthridin-2-yl)-N,N-dimethylacetamide hydrochloride inhibits the reaction [Dexamethasone results in decreased expression of OAS1 mRNA] (PMID 31209803)
- N-(oxo-5,6-dihydrophenanthridin-2-yl)-N,N-dimethylacetamide hydrochloride inhibits the reaction [PLAT protein results in decreased expression of OCLN protein] (PMID 29651748)
- [Cisplatin co-treated with N-(oxo-5,6-dihydrophenanthridin-2-yl)-N,N-dimethylacetamide hydrochloride] results in decreased activity of PARP1 protein (PMID 23410825)
- N-(oxo-5,6-dihydrophenanthridin-2-yl)-N,N-dimethylacetamide hydrochloride binds to and results in decreased activity of PARP1 protein (PMID 28001384)
- [N-(oxo-5,6-dihydrophenanthridin-2-yl)-N,N-dimethylacetamide hydrochloride co-treated with TNFSF10 protein] results in increased cleavage of PARP1 protein (PMID 25531448)
- [N-(oxo-5,6-dihydrophenanthridin-2-yl)-N,N-dimethylacetamide hydrochloride co-treated with Topotecan] results in increased cleavage of PARP1 protein (PMID 25667043)
- N-(oxo-5,6-dihydrophenanthridin-2-yl)-N,N-dimethylacetamide hydrochloride inhibits the reaction [Camptothecin results in increased ADP-ribosylation of and results in increased degradation of PARP1 protein] (PMID 23376119)
- N-(oxo-5,6-dihydrophenanthridin-2-yl)-N,N-dimethylacetamide hydrochloride inhibits the reaction [Cisplatin results in increased activity of PARP1 protein] (PMID 18468580, 25806124)
- N-(oxo-5,6-dihydrophenanthridin-2-yl)-N,N-dimethylacetamide hydrochloride inhibits the reaction [Glucose results in increased activity of PARP1 protein] (PMID 21031461)
- N-(oxo-5,6-dihydrophenanthridin-2-yl)-N,N-dimethylacetamide hydrochloride inhibits the reaction [Hydrogen Peroxide results in increased activity of PARP1 protein] (PMID 18239155)
- N-(oxo-5,6-dihydrophenanthridin-2-yl)-N,N-dimethylacetamide hydrochloride inhibits the reaction [[NAD co-treated with Oleic Acid] results in increased activity of PARP1 protein] (PMID 25536389)
- N-(oxo-5,6-dihydrophenanthridin-2-yl)-N,N-dimethylacetamide hydrochloride inhibits the reaction [Oleic Acid results in increased activity of PARP1 protein] (PMID 25536389)
- N-(oxo-5,6-dihydrophenanthridin-2-yl)-N,N-dimethylacetamide hydrochloride inhibits the reaction [Peroxynitrous Acid results in increased activity of PARP1 protein] (PMID 18239155)
- N-(oxo-5,6-dihydrophenanthridin-2-yl)-N,N-dimethylacetamide hydrochloride inhibits the reaction [Topotecan promotes the reaction [TP53 protein binds to PARP1 protein modified form]] (PMID 25667043)
- N-(oxo-5,6-dihydrophenanthridin-2-yl)-N,N-dimethylacetamide hydrochloride inhibits the reaction [Topotecan results in increased ADP-ribosylation of and results in increased degradation of PARP1 protein] (PMID 23376119)
- N-(oxo-5,6-dihydrophenanthridin-2-yl)-N,N-dimethylacetamide hydrochloride promotes the reaction [Topotecan results in increased cleavage of PARP1 protein] (PMID 25667043)
- TP53 protein promotes the reaction [[N-(oxo-5,6-dihydrophenanthridin-2-yl)-N,N-dimethylacetamide hydrochloride co-treated with Topotecan] results in increased cleavage of PARP1 protein] (PMID 25667043)
- [TP63 protein alternative form co-treated with TP53 protein] promotes the reaction [[N-(oxo-5,6-dihydrophenanthridin-2-yl)-N,N-dimethylacetamide hydrochloride co-treated with Topotecan] results in increased cleavage of PARP1 protein] (PMID 25667043)
- TP63 protein alternative form promotes the reaction [[N-(oxo-5,6-dihydrophenanthridin-2-yl)-N,N-dimethylacetamide hydrochloride co-treated with Topotecan] results in increased cleavage of PARP1 protein] (PMID 25667043)
- N-(oxo-5,6-dihydrophenanthridin-2-yl)-N,N-dimethylacetamide hydrochloride binds to and results in decreased activity of PIM1 protein (PMID 23025350)
- N-(oxo-5,6-dihydrophenanthridin-2-yl)-N,N-dimethylacetamide hydrochloride binds to and results in decreased activity of PIM2 protein (PMID 23025350)
- [N-(oxo-5,6-dihydrophenanthridin-2-yl)-N,N-dimethylacetamide hydrochloride co-treated with PLAT protein] inhibits the reaction [[Oxygen deficiency co-treated with Blood Glucose deficiency] results in increased expression of VCAM1 protein] (PMID 29651748)
- N-(oxo-5,6-dihydrophenanthridin-2-yl)-N,N-dimethylacetamide hydrochloride inhibits the reaction [PLAT protein promotes the reaction [[Oxygen deficiency co-treated with Blood Glucose deficiency] results in increased degradation of TJP1 protein]] (PMID 23876515)
- N-(oxo-5,6-dihydrophenanthridin-2-yl)-N,N-dimethylacetamide hydrochloride inhibits the reaction [Dexamethasone results in decreased expression of PSMB9 mRNA] (PMID 31209803)
- N-(oxo-5,6-dihydrophenanthridin-2-yl)-N,N-dimethylacetamide hydrochloride inhibits the reaction [Glucose results in increased expression of SELE mRNA] (PMID 15304054)
